An enzyme

Reaction
  cyclopentanone + NADPH + H+ + O2 = 5-valerolactone + NADP+ + H2O

Reactions in KEGG
  Cyclopentanone + Oxygen + NADPH + H+ <=> 5-Valerolactone + NADP+ + H2O (R02554)

Substrates
  cyclopentanone; NADPH; H+; O2

Products
  5-valerolactone; NADP+; H2O

The enzyme described above: cyclopentanone monooxygenase
EC 1.14.13.16
Class: Oxidoreductases > Acting on paired donors, with incorporation or reduction of molecular oxygen > With NADH or NADPH as one donor, and incorporation of one atom of oxygen into the other donor
Systematic name: cyclopentanone,NADPH:oxygen oxidoreductase (5-hydroxylating, lactonizing)
Also called: cyclopentanone oxygenase

Orthologs
  cyclopentanone monooxygenase (cpnB, K23517)

History
  EC 1.14.13.16 created 1976

References
  Griffin M and Trudgill PW. The metabolism of cyclopentanol by Pseudomonas N.C.I.B. 9872. Biochem J 129:595-603 (1972) PMID:4349113
  Griffin M and Trudgill PW. Purification and properties of cyclopentanone oxygenase of Pseudomonas NCIB 9872. Eur J Biochem 63:199-209 (1976) PMID:4313
